Caption: Proposed galanthamine biosynthetic pathway from 4′‐O‐methylnorbelladine. From the cytochrome P450 (CYP) superfamily, the CYP96 family specifically members of the CYP96T subfamily have been reported to catalyze the para–ortho′ (p‐o′) oxidative phenol coupling of 4′‐O‐methylnorbelladine to yield nornarwedine. From there, two competing routes have been proposed: Route (i) with the reduction of nornarwedine to norgalanthamine followed by N‐methylation, and Route (ii) with the N‐methylation of nornarwedine to narwedine prior to reduction. Methyltransferase (MT) in pink that performs methylation in green circle and aldo–keto reductase (AKR) in pink that performs reduction as mentioned in brown circle, are the enzymes of this study. Structure in red and black is the backbone from tyramine and 3,4‐dihydroxybenzaldehyde, respectively, and blue is newly formed bonds on action of enzymes. Other abbreviations: Noroxomaritidine/norcraugsodine reductase (NR)
Paper: A Golgi‐localized N‐methyltransferase and reversible aldo–keto reductases coordinate dual terminal routes in galanthamine biosynthesis. Basanta Lamichhane, et al. Plant J. 2026 Jun 27;126(6). PMC13310175, F1
Pathway figure: Proposed galanthamine biosynthetic pathway from 4′‐O‐methylnorbelladine
